EC 2.3.1.207: beta-ketodecanoyl-[acyl-carrier-protein] synthase (BRENDA)
Reaction: Octanoyl-CoA + a malonyl-[acyl-carrier protein] = a 3-oxodecanoyl-[acyl-carrier protein] + CoA + CO2
Class: Transferases > Acyltransferases > Transferring groups other than aminoacyl groups
Synonyms: beta-ketoacyl synthase, FabY, PA3286 protein
MetaCyc pathways: fatty acid salvage

Protein:
- fabY, i.e. orf PA3286; Pseudomonas aeruginosa [Yuan 2012]

Natural substrates and products:
- octanoyl-CoA + malonyl-[acyl-carrier protein] -> 3-oxodecanoyl-[acyl-carrier protein] + CoA + CO2 (PA3286 specifically shunts C8-CoA in vivo); Pseudomonas aeruginosa [Yuan 2012]

Substrates and products:
- octanoyl-CoA + malonyl-[acyl-carrier protein] -> 3-oxodecanoyl-[acyl-carrier protein] + CoA + CO2; Pseudomonas aeruginosa [Yuan 2012]

Function:
- evolution (FabY belongs to the KASIII domain containing enzymes); Pseudomonas aeruginosa [Yuan 2012]
- malfunction (the fabY deletion strain grows slowly in comparison to the fabHEc exchange control without C10 supplementation); Pseudomonas aeruginosa [Yuan 2012]
- metabolism (the KASIII domain-containing enzyme FabY from open reading frame PA3286 shunts fatty acid degradation intermediates from the beta-oxidation pathway by condensing octanoyl-CoA with malonyl-ACP to make beta-keto-decanoyl-ACP, a key building block common to saturated fatty acids, unsaturated fatty acids, and lipopolysaccharides); Pseudomonas aeruginosa [Yuan 2012]
- physiological function (FabY, a beta-ketoacyl synthase KASI/II domain-containing enzyme that condenses acetyl-CoA with malonyl-acyl carrier protein (ACP) to make the fatty acid synthesis, FAS, primer beta-acetoacetyl-ACP. FabY is an enzyme required for FAS initiation in the absence of exogenous fatty acids); Pseudomonas aeruginosa [Yuan 2012]

Variants:
- gene fabY is replaced with fabH (pTMT123) or deleted (pTMT124) in Pseudomonas aeruginosa strain PAO1. The fabY deletion strain grows slowly in comparison to the fabHEc exchange control without C10 supplementation, synthetic lethal analysis for fabY with KASIII domain fabH orthologues and fatty acid rescue, overview. The fabY deletion is synthetic lethal when introduced into the KASIII domain knockout strain TMT16. Synthetic lethal relationship between PA3286 and fabY indicates shared acetyl-CoA:malonyl-ACP condensing activity. PA3286 cross complements fabH and confers a fatty acid shunt in Escherichia coli; Pseudomonas aeruginosa [Yuan 2012]

Temperature optimum:
- 22 °C (assay at room temperature); Pseudomonas aeruginosa [Yuan 2012]

Cloning:
- expression of orf PA3286 in Escherichia coli strain BL21(DE3) as His-tagged protein, expression of PA3286 gene in Escherichia coli strain BW25113; Pseudomonas aeruginosa [Yuan 2012]

Purification:
- recombinant His-tagged PA3286 protein from Escherichia coli strain BL21(DE3) by nickel affinity chromatography; Pseudomonas aeruginosa [Yuan 2012]

Names used:
- beta-ketoacyl synthase; Pseudomonas aeruginosa [Yuan 2012]
- FabY; Pseudomonas aeruginosa [Yuan 2012]
- PA3286 protein; Pseudomonas aeruginosa [Yuan 2012]

References:
[Yuan 2012] Yuan, Y.; Leeds, J.; Meredith, T. Pseudomonas aeruginosa directly shunts beta-oxidation degradation intermediates into de novo fatty acid biosynthesis (2012), J. Bacteriol., 194, 5185-5196.